Enzyme: PBL13
Species: Arabidopsis thaliana
Database: iPTMnet
Note: the organism is that of the substrates

Substrates (phosphorylation sites) (1):
- AT5G35580 (Protein kinase superfamily protein): S240 (UniProt); S321 (UniProt); S384 (UniProt); S429 (UniProt); S444 (UniProt); S455 (UniProt); T323 (UniProt); T383 (UniProt); T395 (UniProt); T398 (UniProt); T406 (UniProt); T413 (UniProt); T421 (UniProt); T428 (UniProt); T443 (UniProt); T456 (UniProt); Y481 (UniProt); PMID 26432875
